Type: protein
Organism: Homo sapiens

Targets:
[this protein] up-regulates ARHGEF1 by binding. PMID 9641916
[this protein] up-regulates the activity of ARHGEF1 by binding. PMID 14607242
[this protein] up-regulates the activity of ARHGEF11 by binding. PMID 11799111
[this protein] up-regulates the activity of ARHGEF12 by binding. PMID 12024019
[this protein] up-regulates the activity of ARHGEF28 by binding. PMID 25922072
[this protein] up-regulates the activity of PPP5C by binding. PMID 12176367
[this protein] up-regulates RHOA by binding. PMID 23450633
[this protein] up-regulates ARHGEF1 as a GTPase-activating protein. PMID 9641915
[this protein] up-regulates the activity of FOXO3 by phosphorylation (indirect). PMID 37392861
[this protein] down-regulates the activity of ERK1/2 (protein family) by phosphorylation (indirect). PMID 37392861
[this protein] down-regulates the activity of LATS1 by phosphorylation at Ser909. PMID 31569999

Regulator: GNA13
Identifier: Q14344
Protein name: Guanine nucleotide-binding protein subunit alpha-13